Relations of Homo sapiens DUSP14 in HumanCyc, through Pathway Commons
These relations were computed from reaction records, so a cited paper may support only one of the underlying steps.

DUSP14 catalyses a step that precedes the step catalysed by GALNT1 [PMID 7592619, 8690719]; GALNT10; GALNT11; GALNT12; GALNT13; GALNT14; GALNT15; GALNT16; GALNT17; GALNT18; GALNT2; GALNT3; GALNT4; GALNT5; GALNT6; GALNT7; GALNT8; GALNT9; GALNTL6; OGT [PMID 2137449]; SELENOO [PMID 30270044]; TPST1 [PMID 9501187]; TPST2.